Reaction catalysed:
- L-cysteine + 2 O2 = 2-oxoethane-1-sulfonamide + CO2 + H2O
Rhea reactions: L-cysteine + 2 O2 = 2-oxoethane-1-sulfonamide + CO2 + H2O (RHEA:81871)
Cofactors recorded on its proteins: Fe(2+) (1), Ni(2+) (1)
Pathways recorded on its proteins:
- Antibiotic biosynthesis (1)

Swiss-Prot proteins (1 in 1 organisms):
- Streptomyces sp: sbzM (P0DY49)

This is EC 1.13.11.95, 2-oxoethane-1-sulfonamide synthase.
Class: Oxidoreductases (EC 1.-.-.-) > Acting on single donors with incorporation of molecular oxygen (oxygenases). The oxygen incorporated need not be derived from O2 (EC 1.13.-.-) > With incorporation of two atoms of oxygen (EC 1.13.11.-)
Comments:
- The enzyme, characterized from the bacterium Streptomyces sp. NCIMB40513, is a cupin dioxygenase that participates in the biosynthesis of the monoterpene alkaloids altemicidin, SB-203207 and SB-203208.
- The enzyme catalyzes a complex transformation: it first catalyzes a monooxygenation of the sulfur atom, which results in decarboxylation and formation of (Z)-(2-aminovinyl)sulfanolate.
- This is followed by a dioxygenation of the sulfur atom, forming (Z)-2-aminoethene-1-sulfonate.
- The resulting compound is unstable and undergoes an intramolecular rearrangement in which the amino group moves onto the oxidized sulfur atom, displacing an oxygen atom in the form of a water molecule and forming an SN bond.
- Another water molecule (not shown in the overall reaction) donates an oxygen atom that replaces the nitrogen at the other end of the molecule.
